MNXR115536: O-sialoglycoprotein endopeptidase

Reaction: 2 H(+) (MNXM1) + 2 C-terminal proteinogenic amino-acid residue (MNXM729060) = a O-sialoglycoprotein (MNXM20041) + H2O (WATER)
Mass and charge balanced.
Compounds:
- H(+) (MNXM1; mnx:PROTON), H, charge 1, SMILES [H+]
- C-terminal proteinogenic amino-acid residue (MNXM729060; chebi:90782), C2H2NO2*2, charge -1, SMILES [*]N[C@@H]([*])C(=O)[O-]
- a O-sialoglycoprotein (MNXM20041; metacycM:O-Sialoglycoproteins), C4H4N2O3*4, charge 0, SMILES [*]N[C@@H]([*])C(=O)N[C@@H]([*])C(=O)O[*]
- H2O (WATER; mnx:WATER), H2O, charge 0, SMILES [H]O[H]
EC numbers: 3.4.24.57 (O-sialoglycoprotein endopeptidase)

The same reaction in each source database:
- MetaCyc 3.4.24.57-RXN: a O-sialoglycoprotein + H2O => 2 a peptide + 2 H+
